MNXR161293: Phospholipid: diacylglycerol acyltransferase (16:1(9Z)/20:5(5Z,8Z,11Z,14Z,17Z)/16:1(9Z))

Reaction: 1,2-Diacyl-sn-glycerol(16:1(9Z)/20:5(5Z,8Z,11Z,14Z,17Z)) (MNXM1091529) + Phosphatidylcholine(16:0/16:1(9Z)) (MNXM1093719) = 1-16:0-2-lysophosphatidylcholine (MNXM1091649) + Triacylglycerol (16:1(9Z)/20:5(5Z,8Z,11Z,14Z,17Z)/16:1(9Z)) (MNXM1094203)
Not balanced or not checked.

The same reaction in each source database:
- BiGG PLDAGAT_HDE_EPA_HDE_PC_2_c (Phospholipid: diacylglycerol acyltransferase (16:1(9Z)/20:5(5Z,8Z,11Z,14Z,17Z)/16:1(9Z))): 1-16:0-2-lysophosphatidylcholine + Triacylglycerol (16:1(9Z)/20:5(5Z,8Z,11Z,14Z,17Z)/16:1(9Z)) = 1,2-Diacyl-sn-glycerol(16:1(9Z)/20:5(5Z,8Z,11Z,14Z,17Z)) + Phosphatidylcholine(16:0/16:1(9Z))
